Organism: Mus musculus
Source: CellChatDB v2

Ligand -> receptor pairs (+ joins subunits):
H2-T23 -> Klrd1+Klrc1 (cell-cell contact; PMID 24223577)
H2-T23 -> Klrd1+Klrc2 (cell-cell contact; PMID 24223577)
H2-M2 -> Cd8a (cell-cell contact; KEGG: mmu04514)
H2-M3 -> Cd8a (cell-cell contact; KEGG: mmu04514)
H2-M9 -> Cd8a (cell-cell contact; KEGG: mmu04514)
H2-Q1 -> Cd8a (cell-cell contact; KEGG: mmu04514)
H2-Q10 -> Cd8a (cell-cell contact; KEGG: mmu04514)
H2-Q2 -> Cd8a (cell-cell contact; KEGG: mmu04514)
H2-Q7 -> Cd8a (cell-cell contact; KEGG: mmu04514)
H2-Q8 -> Cd8a (cell-cell contact; KEGG: mmu04514)
H2-T22 -> Cd8a (cell-cell contact; KEGG: mmu04514)
H2-T23 -> Cd8a (cell-cell contact; KEGG: mmu04514)
H2-T24 -> Cd8a (cell-cell contact; KEGG: mmu04514)
H2-T3 -> Cd8a (cell-cell contact; KEGG: mmu04514)
H2-T9 -> Cd8a (cell-cell contact; KEGG: mmu04514)
H2-M10.4 -> Cd8a (cell-cell contact; KEGG: mmu04514)
H2-M11 -> Cd8a (cell-cell contact; KEGG: mmu04514)
H2-M1 -> Cd8a (cell-cell contact; KEGG: mmu04514)
H2-M10.5 -> Cd8a (cell-cell contact; KEGG: mmu04514)
H2-M10.2 -> Cd8a (cell-cell contact; KEGG: mmu04514)
H2-M10.6 -> Cd8a (cell-cell contact; KEGG: mmu04514)
H2-T10 -> Cd8a (cell-cell contact; KEGG: mmu04514)
H2-Q6 -> Cd8a (cell-cell contact; KEGG: mmu04514)
H2-M10.3 -> Cd8a (cell-cell contact; KEGG: mmu04514)
H2-Bl -> Cd8a (cell-cell contact; KEGG: mmu04514)
H2-D1 -> Cd8a (cell-cell contact; KEGG: mmu04514)
H2-K1 -> Cd8a (cell-cell contact; KEGG: mmu04514)
H2-M10.1 -> Cd8a (cell-cell contact; KEGG: mmu04514)
H2-T18 -> Cd8a (cell-cell contact; KEGG: mmu04514)
H2-Q9 -> Cd8a (cell-cell contact; KEGG: mmu04514)
H2-T26 -> Cd8a (cell-cell contact; KEGG: mmu04514)
H2-L -> Cd8a (cell-cell contact; KEGG: mmu04514)
Gm10499 -> Cd8a (cell-cell contact; KEGG: mmu04514)
H2-Q4 -> Cd8a (cell-cell contact; KEGG: mmu04514)
H2-T-ps -> Cd8a (cell-cell contact; KEGG: mmu04514)
H2-T27 -> Cd8a (cell-cell contact; KEGG: mmu04514)
H2-M5 -> Cd8a (cell-cell contact; KEGG: mmu04514)
H2-T25 -> Cd8a (cell-cell contact; KEGG: mmu04514)
H2-M2 -> Cd8b1 (cell-cell contact; KEGG: mmu04514)
H2-M3 -> Cd8b1 (cell-cell contact; KEGG: mmu04514)
H2-M9 -> Cd8b1 (cell-cell contact; KEGG: mmu04514)
H2-Q1 -> Cd8b1 (cell-cell contact; KEGG: mmu04514)
H2-Q10 -> Cd8b1 (cell-cell contact; KEGG: mmu04514)
H2-Q2 -> Cd8b1 (cell-cell contact; KEGG: mmu04514)
H2-Q7 -> Cd8b1 (cell-cell contact; KEGG: mmu04514)
H2-Q8 -> Cd8b1 (cell-cell contact; KEGG: mmu04514)
H2-T22 -> Cd8b1 (cell-cell contact; KEGG: mmu04514)
H2-T23 -> Cd8b1 (cell-cell contact; KEGG: mmu04514)
H2-T24 -> Cd8b1 (cell-cell contact; KEGG: mmu04514)
H2-T3 -> Cd8b1 (cell-cell contact; KEGG: mmu04514)
H2-T9 -> Cd8b1 (cell-cell contact; KEGG: mmu04514)
H2-M10.4 -> Cd8b1 (cell-cell contact; KEGG: mmu04514)
H2-M11 -> Cd8b1 (cell-cell contact; KEGG: mmu04514)
H2-M1 -> Cd8b1 (cell-cell contact; KEGG: mmu04514)
H2-M10.5 -> Cd8b1 (cell-cell contact; KEGG: mmu04514)
H2-M10.2 -> Cd8b1 (cell-cell contact; KEGG: mmu04514)
H2-M10.6 -> Cd8b1 (cell-cell contact; KEGG: mmu04514)
H2-T10 -> Cd8b1 (cell-cell contact; KEGG: mmu04514)
H2-Q6 -> Cd8b1 (cell-cell contact; KEGG: mmu04514)
H2-M10.3 -> Cd8b1 (cell-cell contact; KEGG: mmu04514)
H2-Bl -> Cd8b1 (cell-cell contact; KEGG: mmu04514)
H2-D1 -> Cd8b1 (cell-cell contact; KEGG: mmu04514)
H2-K1 -> Cd8b1 (cell-cell contact; KEGG: mmu04514)
H2-M10.1 -> Cd8b1 (cell-cell contact; KEGG: mmu04514)
H2-T18 -> Cd8b1 (cell-cell contact; KEGG: mmu04514)
H2-Q9 -> Cd8b1 (cell-cell contact; KEGG: mmu04514)
H2-T26 -> Cd8b1 (cell-cell contact; KEGG: mmu04514)
H2-L -> Cd8b1 (cell-cell contact; KEGG: mmu04514)
Gm10499 -> Cd8b1 (cell-cell contact; KEGG: mmu04514)
H2-Q4 -> Cd8b1 (cell-cell contact; KEGG: mmu04514)
H2-T-ps -> Cd8b1 (cell-cell contact; KEGG: mmu04514)
H2-T27 -> Cd8b1 (cell-cell contact; KEGG: mmu04514)
H2-M5 -> Cd8b1 (cell-cell contact; KEGG: mmu04514)
H2-T25 -> Cd8b1 (cell-cell contact; KEGG: mmu04514)
H2-D1 -> Kir3dl1 (cell-cell contact; PMID 28484462)
H2-K1 -> Kir3dl1 (cell-cell contact; PMID 28484462)
H2-Q1 -> Kir3dl1 (cell-cell contact; PMID 28484462)
H2-Q10 -> Kir3dl1 (cell-cell contact; PMID 28484462)
H2-Q2 -> Kir3dl1 (cell-cell contact; PMID 28484462)
H2-Q4 -> Kir3dl1 (cell-cell contact; PMID 28484462)
H2-Q6 -> Kir3dl1 (cell-cell contact; PMID 28484462)
H2-Q7 -> Kir3dl1 (cell-cell contact; PMID 28484462)
H2-D -> Klra (cell-cell contact; PMID 24223577)
H2-K1 -> Klra (cell-cell contact; PMID 24223577)
Ulbp1 -> Klrk1 (cell-cell contact; PMID 24223577)
Raet1a -> Klrk1 (cell-cell contact; PMID 24223577)
H60a -> Klrk1 (cell-cell contact; PMID 24223577)

Ligand-side genes: Gm10499; H2-Bl; H2-D; H2-D1 (H-2 class I histocompatibility antigen, D-B alpha chain); H2-K1 (H-2 class I histocompatibility antigen, K-B alpha chain); H2-L (H-2 class I histocompatibility antigen, L-D alpha chain); H2-M1; H2-M10.1; H2-M10.2; H2-M10.3; H2-M10.4; H2-M10.5; H2-M10.6; H2-M11; H2-M2; H2-M3; H2-M5; H2-M9; H2-Q1; H2-Q10 (H-2 class I histocompatibility antigen, Q10 alpha chain); H2-Q2; H2-Q4; H2-Q6; H2-Q7 (H-2 class I histocompatibility antigen, Q7 alpha chain); H2-Q8 (H-2 class I histocompatibility antigen, Q8 alpha chain); H2-Q9 (H-2 class I histocompatibility antigen, Q9 alpha chain (Fragment)); H2-T-ps; H2-T10; H2-T18; H2-T22; H2-T23 (H-2 class I histocompatibility antigen, D-37 alpha chain); H2-T24; H2-T25; H2-T26; H2-T27; H2-T3 (H-2 class I histocompatibility antigen, TLA(B) alpha chain); H2-T9; H60a; Raet1a (Retinoic acid early-inducible protein 1-alpha); Ulbp1
Receptor genes: Cd8a (T-cell surface glycoprotein CD8 alpha chain); Cd8b1; Kir3dl1 (Killer cell immunoglobulin-like receptor 3DL1); Klra; Klrc1; Klrc2; Klrd1 (Natural killer cells antigen CD94); Klrk1 (NKG2-D type II integral membrane protein)

Signalling family: MHC-I signalling